MNXR170089: reaction in the MetaNetX namespace

Reaction: reduced [NADPH--hemoprotein reductase] (MNXM1090405) + O2 (MNXM735438) + (12R,13S)-epoxy-(9Z)-octadecenoate (MNXM91839) = oxidized [NADPH--hemoprotein reductase] (MNXM1090406) + 18-hydroxy-12,13-epoxy-(9Z)-octadecenoate (MNXM745268) + H2O (WATER)
Not balanced or not checked.

The same reaction in each source database:
- Rhea 53568: 12,13-epoxy-(9Z)-octadecenoate + reduced [NADPH--hemoprotein reductase] + O2 = 18-hydroxy-12,13-epoxy-(9Z)-octadecenoate + oxidized [NADPH--hemoprotein reductase] + H2O + H(+)
